Participants:
- dodecanedioyl-CoA [dodecanedioyl-CoA(5−)]: CHEBI:76315; formula C33H51N7O19P3S, charge -5; SMILES CC(C)(COP(=O)([O-])OP(=O)([O-])OC[C@H]1O[C@@H](n2cnc3c(N)ncnc32)[C@H](O)[C@@H]1OP(=O)([O-])[O-])[C@@H](O)C(=O)NCCC(=O)NCCSC(=O)CCCCCCCCCCC(=O)[O-]
- H2O [water]: CHEBI:15377; formula H2O, charge 0; SMILES O
- dodecanedioate [dodecanedioate(2−)]: CHEBI:76273; formula C12H20O4, charge -2; SMILES O=C([O-])CCCCCCCCCCC(=O)[O-]
- CoA [coenzyme A(4−)]: CHEBI:57287; formula C21H32N7O16P3S, charge -4; SMILES CC(C)(COP(=O)([O-])OP(=O)([O-])OC[C@H]1O[C@@H](n2cnc3c(N)ncnc32)[C@H](O)[C@@H]1OP(=O)([O-])[O-])[C@@H](O)C(=O)NCCC(=O)NCCS
- H(+) [hydron]: CHEBI:15378; formula H, charge 1; SMILES [H+]
Reaction SMILES (left to right): CC(C)(COP(=O)([O-])OP(=O)([O-])OC[C@H]1O[C@@H](N2C=NC3=C2N=CN=C3N)[C@H](O)[C@@H]1OP(=O)([O-])[O-])[C@@H](O)C(=O)NCCC(=O)NCCSC(=O)CCCCCCCCCCC(=O)[O-].[H]O[H]>>O=C([O-])CCCCCCCCCCC(=O)[O-].CC(C)(COP(=O)([O-])OP(=O)([O-])OC[C@H]1O[C@@H](N2C=NC3=C2N=CN=C3N)[C@H](O)[C@@H]1OP(=O)([O-])[O-])[C@@H](O)C(=O)NCCC(=O)NCCS.[H+]
Status: approved, chemically balanced.

Enzymes curated in Swiss-Prot (3 proteins, 3 organisms):
- Mus musculus (Mouse): Acot8, Acyl-coenzyme A thioesterase 8 (P58137; physiological direction left-to-right; experimental; PMID:16141203)
- Homo sapiens (Human): ACOT8, Acyl-coenzyme A thioesterase 8 (O14734; physiological direction left-to-right; by similarity)
- Rattus norvegicus (Rat): Acot8, Acyl-coenzyme A thioesterase 8 (Q8VHK0; physiological direction left-to-right; by similarity)

Literature: PMID:16141203

These participants make up RHEA:40595: dodecanedioyl-CoA + H2O = dodecanedioate + CoA + H(+)
Gene Ontology function: GO:0016289 acyl-CoA hydrolase activity
Specific form of: omega-dicarboxyl-CoA + H2O = a dicarboxylate + CoA + H(+) (RHEA:78267)
